Bacteriochlorophyll b
KEGG compound C11243

Properties
  Formula: C55H72MgN4O6
  Exact mass: 908.5302
  Mol weight: 909.49

Reactions
  Geranylgeranyl bacteriochlorophyllide b + 3 NADPH + 3 H+ <=> Bacteriochlorophyll b + 3 NADP+ (R11518, EC 1.3.1.111)

Pathways
  Porphyrin metabolism (map00860)

Cross-references
  PubChem: 13421
  ChEBI: 30034
